MNXR170433: reaction in the MetaNetX namespace

Reaction: holo-[D-alanyl-carrier protein] (MNXM1090832) + D-alanyl-5'-AMP (MNXM164704) = D-alanyl-[D-alanyl-carrier protein] (MNXM1090833) + AMP (MNXM728294)
Not balanced or not checked.
Compounds:
- holo-[D-alanyl-carrier protein] (MNXM1090832; rheaG:14102)
- D-alanyl-5'-AMP (MNXM164704; chebi:138619), C13H19N6O8P, charge 0, SMILES C[C@@H]([NH3+])C(=O)OP(=O)([O-])OC[C@H]1O[C@@H](N2C=NC3=C2N=CN=C3N)[C@H](O)[C@@H]1O
- D-alanyl-[D-alanyl-carrier protein] (MNXM1090833; rheaG:14103)
- AMP (MNXM728294; chebi:456215), C10H12N5O7P, charge -2, SMILES NC1=NC=NC2=C1N=CN2[C@@H]1O[C@H](COP(=O)([O-])[O-])[C@@H](O)[C@H]1O

The same reaction in each source database:
- Rhea 55140: D-alanyl-5'-AMP + holo-[D-alanyl-carrier protein] = D-alanyl-[D-alanyl-carrier protein] + AMP + H(+)
